Reaction: NADH + H+ + 11-Deoxycortisol <-> NAD+ + 17alpha,21-Dihydroxypregnenolone (SABIO-RK)